5-oxo-hexahydroquinoline
organism not stated, Comparative Toxicogenomics Database, MeSH C000618475

5-oxo-hexahydroquinoline analog results in decreased activity of protein:
- ABCC1, ABCG2 (PMID 30391378)

Interactions in context:
- 5-oxo-hexahydroquinoline analog inhibits the reaction [ABCC1 protein results in increased export of calcein AM] (PMID 30391378)
- ABCC1 protein promotes the reaction [5-oxo-hexahydroquinoline analog results in decreased abundance of Glutathione] (PMID 30391378)
- ABCC1 protein results in increased susceptibility to 5-oxo-hexahydroquinoline analog (PMID 30391378)
- 5-oxo-hexahydroquinoline analog inhibits the reaction [ABCG2 protein results in increased export of Mitoxantrone] (PMID 30391378)

Effects on cell and tissue processes:
- 5-oxo-hexahydroquinoline analog results in increased glutathione metabolic process, in Kidney, Cell Line (PMID 30391378)
- [5-oxo-hexahydroquinoline analog results in increased glutathione metabolic process] which results in decreased abundance of Glutathione, in Kidney, Cell Line (PMID 30391378)
- 5-oxo-hexahydroquinoline analog results in increased negative regulation of cell population proliferation, in Kidney, Cell Line (PMID 30391378)
- ABCC1 protein promotes the reaction [5-oxo-hexahydroquinoline analog results in increased negative regulation of cell population proliferation], in Kidney, Cell Line (PMID 30391378)
